LPS lipid A biosynthesis in Prochlorococcus marinus (strain MIT 9312)

Class: Bacterial outer membrane biogenesis

Member: Bifunctional protein GlmU, gene glmU (PMT9312_0611), UniProt Q31BS3, EC 2.7.7.23, 2.3.1.157
  alpha-D-glucosamine 1-phosphate + acetyl-CoA = N-acetyl-alpha-D-glucosamine 1-phosphate + CoA + H(+) [RHEA:13725]
  N-acetyl-alpha-D-glucosamine 1-phosphate + UTP + H(+) = UDP-N-acetyl-alpha-D-glucosamine + diphosphate [RHEA:13509]
  Cofactors: Mg(2+)
  Location: Cytoplasm
  Function: Catalyzes the last two sequential reactions in the de novo biosynthetic pathway for UDP-N-acetylglucosamine (UDP-GlcNAc). The C-terminal domain catalyzes the transfer of acetyl group from acetyl coenzyme A to glucosamine-1-phosphate (GlcN-1-P) to produce N-acetylglucosamine-1-phosphate (GlcNAc-1-P), which is converted into UDP-GlcNAc by the transfer of uridine 5-monophosphate (from uridine 5-triphosphate), a reaction catalyzed by the N-terminal domain.
  Evidence for the pathway: by sequence model
Member: UDP-3-O-acylglucosamine N-acyltransferase, gene lpxD (PMT9312_0795), UniProt Q31B90, EC 2.3.1.191
  a UDP-3-O-[(3R)-3-hydroxyacyl]-alpha-D-glucosamine + a (3R)-hydroxyacyl-[ACP] = a UDP-2-N,3-O-bis[(3R)-3-hydroxyacyl]-alpha-D-glucosamine + holo-[ACP] + H(+) [RHEA:53836]
  Function: Catalyzes the N-acylation of UDP-3-O-acylglucosamine using 3-hydroxyacyl-ACP as the acyl donor. Is involved in the biosynthesis of lipid A, a phosphorylated glycolipid that anchors the lipopolysaccharide to the outer membrane of the cell.
  Evidence for the pathway: by sequence model
